# Mitochondrial thiamine pyrophosphate carrier (gene SLC25A19, UniProt Q9HC21, HMDBP11980, locus 17q25.3); also called Mitochondrial uncoupling protein 1, Solute carrier family 25 member 19

Organism: Homo sapiens
Specific function: Mitochondrial transporter mediating uptake of thiamine pyrophosphate (ThPP) into mitochondria.

## Gene Ontology
Cellular component: mitochondrial inner membrane; integral to membrane
Molecular function: deoxynucleotide transmembrane transporter activity